DSS4 (SGD:S000006221)
GO-CAM causal activity model. Organism: Saccharomyces cerevisiae S288C.

Annotated activities:
- DSS4 has guanyl-nucleotide exchange factor activity [direct assay: PMID 9218467]
- DSS4 acts in post-Golgi vesicle-mediated transport [physical interaction: PMID 9218467]
- DSS4 has zinc ion binding [automatically integrated combinatorial: PMID 30358795]
Other statements:
- DSS4 (located in cytosol) [direct assay: PMID 9218467]
- DSS4 (located in membrane) [direct assay: PMID 9218467]